Candidate Homo sapiens genes, from OCR of the figure and alias matching: MT-CO2, LTA, PGF, PGD, LTB
Candidate Mus musculus genes, from OCR of the figure and alias matching: mt-Co2, Lta, Pgf, Pgd, Ltb, tp, dp

Caption: Arachidonic acid is a polyunsaturated fatty acid that constitutes the phospholipid domain of most cell membranes and is liberated from the cellular membranes by cytoplasmic phospholipase A2 (PLA2). Free arachidonic acid can be metabolized to eicosanoids through three major pathways: the cyclooxygenase (COX), the lipoxygenase (LOX) and the cytochrome P450 monooxygenase pathways. In the COX pathway, the key step is the enzymatic conversion of arachidonic acid to the intermediate prostaglandin G2 (PGG2), which is then reduced to an intermediate PGH2 by the peroxidase activity of COX. PGH2 is sequentially metabolized to prostanoids, including prostaglandins (PGs) and thromboxanes (TXs) by specific prostaglandin and thromboxane synthases. LOXs convert arachidonic acid into biologically active metabolites such as leukotrienes and hydroxyeicosatetraenoic acids (HETEs); P450 metabolizes arachidonic acid into epoxyeicosatrienoic acids (EETs), HETEs and hydroperoxyeicosatetraenoic acids (HPETEs). In the 5-LOX pathway, arachidonic acid is converted to an intermediary 5-HPETE, which is further metabolized to form the unstable leukotriene A4 (LTA4). LTA4 is subsequently converted to 5-HETE, LTB4, LTC4, LTD4 and LTE4. Each of the prostaglandins and leukotrienes exerts its biological effects by binding to its cognate G protein-coupled receptor. PGI2 can transactivate the nuclear peroxisome proliferator-activated receptor-δ (PPARδ), and a PGD2 dehydration product, 15dPGJ2, is a natural ligand for PPARγ. The multidrug resistance-associated protein (MRP) gene family is comprised of efflux transporters for both prostaglandins and leukotrienes, and PGT is an influx transporter for prostaglandins. Hydroxyprostaglandin dehydrogenase 15-(NAD) (15-PGDH) mainly metabolizes intracellular PGE2 and PGF2α to a stable 13,14-dihydro-15-keto-PGE2 and 13,14-dihydro-15-keto-PGF2α. The red boxes indicate the signalling pathways that are discussed in this Review. CysLT, cysteinyl leukotriene; NSAID, non-steroidal anti-inflammatory drug.
Paper: Eicosanoids and cancer. Dingzhi Wang, et al. Nat Rev Cancer. ;10(3):181-193. PMC2898136, F1
Pathway figure: Eicosanoids and cancer
